Organism: Mesomycoplasma flocculare (Mycoplasma flocculare)

Member: Triosephosphate isomerase, gene tpiA, UniProt P48779, EC 5.3.1.1
  D-glyceraldehyde 3-phosphate = dihydroxyacetone phosphate [RHEA:18585]
  Location: Cytoplasm
  Function: Involved in the gluconeogenesis. Catalyzes stereospecifically the conversion of dihydroxyacetone phosphate (DHAP) to D-glyceraldehyde-3-phosphate (G3P).
  Evidence for the pathway: by sequence model

Pathway: gluconeogenesis (carbohydrate biosynthesis) in Mesomycoplasma flocculare (Mycoplasma flocculare).
